GCLM: innate immunity interactions
Curated in InnateDB. Organism: Homo sapiens.

- GCLC physically associates with GCLM (physical association; GCLC as enzyme, GCLM as cofactor). comigration in non denaturing gel electrophoresis, PMID 9841880